High-throughput cluster 245
Organism: Saccharomyces cerevisiae S288C
Source: YHTP2008, clusters from affinity purification and mass spectrometry

Subunits:
- ATG4
- TEF1

Related known complex: Microtubule Associated Complex; eEF1 complex